Entner-Doudoroff pathway I

Organisms with evidence: Methylobacillus flagellatus, Saccharomyces cerevisiae, Escherichia coli str. K-12 substr. MG1655, Leuconostoc mesenteroides, Homo sapiens, Arabidopsis thaliana, Dickeya dadantii 3937, Salmonella enterica subsp. enterica serovar Typhimurium str. 14028S, Thermotoga maritima, Paraglaciecola sp. T6c, Thermoproteus tenax, Pinus sylvestris, Mycoplasmoides pneumoniae M129, Streptococcus mutans, Solanum tuberosum, Lactobacillus delbrueckii subsp. bulgaricus, Ogataea angusta, Heyndrickxia coagulans, [Candida] boidinii, Spinacia oleracea, Synechocystis sp. PCC 6803, Pyrococcus furiosus, Hevea brasiliensis, Synechococcus elongatus PCC 7942 = FACHB-805, Methanothermobacter thermautotrophicus str. Delta H, Lactiplantibacillus plantarum, Methylorubrum extorquens AM1, Lactococcus lactis, Streptococcus sanguinis
Source: MetaCyc
The source copy stores no step order; order and directions below are inferred from shared metabolites.

Steps:
1. D-glucopyranose 6-phosphate + NADP+ => 6-phospho D-glucono-1,5-lactone + NADPH + H+ (EC 1.1.1.49; GLU6PDEHYDROG-RXN)
   enzyme: glucose-6-phosphate dehydrogenase [Methylobacillus flagellatus], encoded by zwf (Q9L9P7); inhibited by ATP, D-ribulose 5-phosphate
   enzyme: glucose-6-phosphate dehydrogenase [Saccharomyces cerevisiae], encoded by ZWF1 (YNL241C)
   enzyme: NADP+-dependent glucose-6-phosphate dehydrogenase [Escherichia coli], encoded by zwf (b1852); inhibited by NADPH (competitive); located in cytosol
   enzyme: glucose-6-phosphate 1-dehydrogenase [Leuconostoc mesenteroides], encoded by zwf (P11411); inhibited by pyridoxal 5'-phosphate (competitive), 1-fluoro-2,4-dinitrobenzene
   enzyme: glucose-6-phosphate 1-dehydrogenase [Homo sapiens], encoded by G6PD (P11413)
2. 6-phospho D-glucono-1,5-lactone + H2O => H+ + D-gluconate 6-phosphate (EC 3.1.1.31; 6PGLUCONOLACT-RXN)
   enzyme: 6-phosphogluconolactonase [Homo sapiens], encoded by H6PD (O95479); located in endoplasmic reticulum
   enzyme: 6-phosphogluconolactonase, gene not recorded
   enzyme: 6-phosphogluconolactonase [Homo sapiens], encoded by PGLS (O95336)
   enzyme: 6-phosphogluconolactonase [Escherichia coli], encoded by pgl (b0767); located in cytosol
   enzyme: 6-phosphogluconolactonase [Arabidopsis thaliana], encoded by AT5G24400; located in peroxisome, chloroplast
3. D-gluconate 6-phosphate => 2-dehydro-3-deoxy-D-gluconate 6-phosphate + H2O (EC 4.2.1.12; PGLUCONDEHYDRAT-RXN)
   enzyme: phosphogluconate dehydratase [Escherichia coli], encoded by edd (b1851); inhibited by Cd2+, EDTA, Cu2+, hydrogen peroxide, superoxide, p-chloromercuriphenylsulfonate; located in cytosol
4. 2-dehydro-3-deoxy-D-gluconate 6-phosphate => D-glyceraldehyde 3-phosphate + pyruvate (EC 4.1.2.55, 4.1.2.14; KDPGALDOL-RXN)
   enzyme: 2-keto-3-deoxygluconate 6-phosphate aldolase [Escherichia coli], encoded by eda (b1850); inhibited by D-glyceraldehyde 3-phosphate (competitive), D-gluconate 6-phosphate (competitive); located in cytosol
   enzyme: 2-dehydro-3-deoxy-D-gluconate-6-phosphate aldolase [Dickeya dadantii], encoded by kdgA (Dda3937_03573)
   enzyme: 2-dehydro-3-deoxy-phosphogluconate aldolase [Salmonella enterica subsp. enterica serovar Typhimurium str. 14028S], encoded by dgaF (STM14_4543)
   enzyme: 2-dehydro-3-deoxy-phosphogluconate aldolase [Thermotoga maritima], encoded by TM0066 (Q9WXS1)
   enzyme: 2-dehydro-3-deoxy-phosphogluconate aldolase [Paraglaciecola sp. T6c], encoded by eda (Patl_0974)
   enzyme: 2-dehydro-3-deoxy-D-gluconate-6-phosphate D-glyceraldehyde-3-phosphate-lyase (pyruvate-forming), gene not recorded (protein 2-keto-3-deoxy-(6-phospho)-gluconate aldolase subunit)
   enzyme: 2-dehydro-3-deoxy-phosphogluconate aldolase [Thermoproteus tenax], encoded by kdgA
5. D-glyceraldehyde 3-phosphate + phosphate + NAD+ <=> H+ + 3-phospho-D-glyceroyl phosphate + NADH (EC 1.2.1.12; GAPOXNPHOSPHN-RXN)
   enzyme: glyceraldehyde-3-phosphate dehydrogenase [Thermotoga maritima], encoded by gap (TM_0688); inhibited by L-glyceraldehyde 3-phosphate (allosteric), arsenate (allosteric), D-glyceraldehyde 3-phosphate (allosteric); located in cytosol
   enzyme: NAD-dependent glyceraldehyde-3-phosphate dehydrogenase [Pinus sylvestris], encoded by GapCp1 (O65876); located in chloroplast
   enzyme: glyceraldehyde-3-phosphate dehydrogenase [Mycoplasma pneumoniae], encoded by gapA (MPN_430); located in cytosol
   enzyme: glyceraldehyde 3-phosphate dehydrogenase [Arabidopsis thaliana], encoded by GapA-1 (At3g26650)
   enzyme: NAD+-dependent glyceraldehyde-3-phosphate dehydrogenase [Streptococcus mutans], encoded by gapC (Q8DVV3); inhibited by NADH (competitive), β-D-fructose 1,6-bisphosphate (competitive), cyclic-AMP (competitive), AMP (competitive), ADP (competitive), ATP (competitive), phosphoenolpyruvate (noncompetitive)
   enzyme: glyceraldehyde 3-phosphate dehydrogenase [Solanum tuberosum], encoded by GAPC (Q8LK04)
   enzyme: glyceraldehyde-3-phosphate dehydrogenase, gene not recorded (protein GAP)
   enzyme: glyceraldehyde-3-phosphate dehydrogenase [Lactobacillus delbrueckii], encoded by gap (O32755)
   enzyme: glyceraldehyde-3-phosphate dehydrogenase [Escherichia coli], encoded by gapA (b1779); activated by arsenate; inhibited by iodoacetate; located in cytosol
   enzyme: glyceraldehyde 3-phosphate dehydrogenase, gene not recorded (protein glyceraldehyde 3-phosphate dehydrogenase subunit); inhibited by Cu2+, Hg2+, p-chloromercuribenzoate, iodoacetamide
   enzyme: glyceraldehyde-3-phosphate dehydrogenase [Ogataea angusta], encoded by GPD (HPODL_04957)
   enzyme: glyceraldehyde-3-phosphate dehydrogenase [Homo sapiens], encoded by GAPDHS (HSD-35)
   enzyme: NAD-dependent glyceraldehyde-3-phosphate dehydrogenase, gene not recorded; inhibited by NADH (competitive), 2,3-diphospho-D-glycerate (competitive)
   enzyme: glyceraldehyde-3-phosphate dehydrogenase [Homo sapiens], encoded by GAPDH (CDABP0047); located in cytoplasm
   enzyme: glyceraldehyde-3-phosphate dehydrogenase [Bacillus coagulans], encoded by gap
6. 3-phospho-D-glyceroyl phosphate + ADP <=> 3-phospho-D-glycerate + ATP (EC 2.7.2.3; PHOSGLYPHOS-RXN)
   enzyme: phosphoglycerate kinase [Homo sapiens], encoded by PGK2 (P07205); located in cytosol
   enzyme: phosphoglycerate kinase [Escherichia coli], encoded by pgk (b2926); cofactors: Mg2+; located in cytosol
   enzyme: phosphoglycerate kinase [Candida boidinii], encoded by PGK (Q5KTR2)
   enzyme: phosphoglycerate kinase [Thermotoga maritima], encoded by pgk (TM_0689); located in cytosol
   enzyme: 3-phosphoglycerate kinase, gene not recorded (protein cytosolic 3-phosphoglycerate kinase); inhibited by ATP
   enzyme: phosphoglycerate kinase [Mycoplasma pneumoniae], encoded by pgk (MPN_429); located in cytosol
   enzyme: phosphoglycerate kinase [Homo sapiens], encoded by PGK1 (MIG10)
   enzyme: 3-phosphoglycerate kinase [Spinacia oleracea], encoded by PGK1 (P29409); inhibited by ATP; located in chloroplast
   enzyme: phosphoglycerate kinase [Lactobacillus delbrueckii], encoded by pgk (O32756)
   enzyme: phosphoglycerate kinase [Synechocystis sp. PCC 6803], encoded by pgk; located in cytosol
7. 3-phospho-D-glycerate <=> 2-phospho-D-glycerate (EC 5.4.2.11; RXN-15513)
   enzyme: 2,3-bisphosphoglycerate-dependent phosphoglycerate mutase [Saccharomyces cerevisiae], encoded by GPM1 (YKL152C); cofactors: 2,3-diphospho-D-glycerate
   enzyme: 2,3-bisphosphoglycerate-dependent phosphoglycerate mutase [Homo sapiens], encoded by BPGM (P07738), PGAM2 (P15259); cofactors: 2,3-diphospho-D-glycerate
   enzyme: 2,3-bisphosphoglycerate-dependent phosphoglycerate mutase [Homo sapiens], encoded by PGAM1 (CDABP0006); cofactors: 2,3-diphospho-D-glycerate; located in cytosol
   enzyme: phosphoglycerate mutase [Escherichia coli], encoded by gpmA (b0755); cofactors: 2,3-diphospho-D-glycerate; inhibited by vanadate, phosphate, K+; located in cytosol
   enzyme: 2,3-bisphosphoglycerate-dependent phosphoglycerate mutase [Thermotoga maritima], encoded by apgM (TM_1774); cofactors: 2,3-diphospho-D-glycerate
8. 2-phospho-D-glycerate <=> phosphoenolpyruvate + H2O (EC 4.2.1.11; 2PGADEHYDRAT-RXN)
   enzyme: phosphoglycerate enolase [Homo sapiens], encoded by ENO2 (P09104), ENO3 (P13929), ENO1 (P06733); located in cytosol
   enzyme: enolase [Pyrococcus furiosus], encoded by eno (PF0215); cofactors: Mn2+, Mg2+; inhibited by citrate (competitive), D-threo-isocitrate
   enzyme: enolase [Saccharomyces cerevisiae], encoded by ENO2 (YHR174W)
   enzyme: enolase, gene not recorded (protein cytosolic enolase); activated by Mg2+; inhibited by diphosphate (competitive), Ni2+ (competitive), 2-phosphoglycolate (competitive), fluoride, Ca2+ (noncompetitive)
   enzyme: enolase, gene not recorded (protein Eno); cofactors: Mg2+; inhibited by phosphate (competitive), fluoride (competitive)
   enzyme: enolase [Hevea brasiliensis], encoded by ENO1 (Q9LEJ0)
   enzyme: enolase [Synechococcus elongatus], encoded by eno (Synpcc7942_0639)
   enzyme: enolase, gene not recorded
   enzyme: phosphopyruvate hydratase [Methanothermobacter thermautotrophicus], encoded by eno (MTH_43)
   enzyme: enolase [Escherichia coli], encoded by eno (b2779); cofactors: Mg2+; inhibited by fluoride; located in cytosol, extracellular space, cytoskeleton
   enzyme: enolase [Streptococcus mutans], encoded by eno (SMU_1247); activated by Mg2+ (allosteric); inhibited by fluoride (competitive), fluoride (noncompetitive), acidulated phosphate fluoride (competitive)
   enzyme: enolase [Mycoplasma pneumoniae], encoded by eno (MPN_606)
   enzyme: enolase [Lactobacillus plantarum], encoded by eno (Q5NJY7)
   enzyme: enolase [Arabidopsis thaliana], encoded by LOC2 (At2g36530); located in cytoplasm
   enzyme: enolase, gene not recorded (protein plastidic enolase); activated by Mg2+; inhibited by Ca2+ (competitive), 2-phosphoglycolate (competitive), diphosphate (competitive), fluoride, Ni2+ (competitive)
   enzyme: enolase [Thermotoga maritima], encoded by eno; located in cytosol
   enzyme: enolase [Methylobacterium extorquens], encoded by eno
9. H+ + phosphoenolpyruvate + ADP => pyruvate + ATP (EC 2.7.1.40; PEPDEPHOS-RXN)
   enzyme: pyruvate kinase, gene not recorded (protein pyruvate kinase α subunit + pyruvate kinase β subunit); cofactors: K+, Mg2+; activated by D-gluconate 6-phosphate (allosteric); inhibited by oxalate, 2-oxoglutarate, citrate
   enzyme: pyruvate kinase, gene not recorded (protein pyruvate kinase subunit); activated by Co2+ (allosteric), Mn2+ (allosteric), Mg2+ (allosteric), phosphoenolpyruvate (allosteric)
   enzyme: pyruvate kinase, gene not recorded (protein pyruvate kinase subunit); cofactors: K+, Mg2+; inhibited by β-D-fructose 1,6-bisphosphate, L-glutamate (allosteric), ATP (allosteric)
   enzyme: pyruvate kinase [Escherichia coli], encoded by pykF (b1676); cofactors: K+, Mg2+; activated by Ca2+, β-D-fructose 1,6-bisphosphate (allosteric), PTSH-MONOMER (allosteric); inhibited by ATP, Ca2+, GTP, succinyl-CoA; located in cytosol
   enzyme: pyruvate kinase [Synechococcus elongatus], encoded by pyk (Q31S39)
   enzyme: pyruvate kinase, gene not recorded (protein pyruvate kinase subunit); activated by Mg2+ (allosteric), Mn2+ (allosteric), β-D-fructose 1,6-bisphosphate (allosteric), ammonium (allosteric), K+ (allosteric); inhibited by phosphate (allosteric)
   enzyme: pyruvate kinase [Lactococcus lactis], encoded by pyk (LL1332); cofactors: Mg2+; activated by β-D-fructose 1,6-bisphosphate (allosteric)
   enzyme: pyruvate kinase [Homo sapiens], encoded by PKLR (P30613)
   enzyme: pyruvate kinase, gene not recorded; cofactors: K+, Mg2+; activated by L-aspartate (allosteric); inhibited by L-glutamate (allosteric), rutin, oxalate, quercetin
   enzyme: pyruvate kinase [Escherichia coli], encoded by pykA (b1854); cofactors: K+, Mg2+; activated by D-ribose 5-phosphate, AMP (allosteric), D-glucose 6-phosphate; inhibited by phosphate (noncompetitive); located in cytosol
   enzyme: pyruvate kinase [Thermotoga maritima], encoded by pyk (TM_0208)
   enzyme: pyruvate kinase, gene not recorded (protein pyruvate kinase subunit); cofactors: K+, Mg2+; activated by L-aspartate, CMP (allosteric), GMP, AMP, phosphate, L-tryptophan, GDP, 3-phospho-D-glycerate, UDP (allosteric); inhibited by oxalate (competitive), ATP (competitive), fumarate, ATP (noncompetitive), oxalate (noncompetitive), Ni2+, Ca2+, citrate
   enzyme: pyruvate kinase [Homo sapiens], encoded by PKM2 (P14618); located in cytosol
   enzyme: pyruvate kinase, gene not recorded
   enzyme: pyruvate kinase, gene not recorded; cofactors: Mn2+, Mg2+; activated by glucose-1,6-bisphosphate, β-D-fructose 1,6-bisphosphate, cyclic-AMP; inhibited by ADP, ATP, L-alanine (allosteric), Ca2+
   enzyme: pyruvate kinase [Thermoproteus tenax], encoded by pyk
   enzyme: pyruvate kinase [Pyrococcus furiosus], encoded by PF1188
   enzyme: pyruvate kinase [Streptococcus sanguinis], encoded by pykF

Genes (42): zwf, ZWF1, G6PD, H6PD, PGLS, pgl, AT5G24400, edd, eda, kdgA, dgaF, TM0066, gap, GapCp1, gapA, GapA-1, gapC, GAPC, GPD, GAPDHS, GAPDH, PGK2, pgk, PGK, PGK1, GPM1, BPGM, PGAM1, gpmA, apgM, PGAM2, ENO2, eno, ENO1, ENO3, LOC2, pykF, pyk, PKLR, pykA, PKM2, PF1188

Identifier: PWY-8004
Synonyms: ED pathway I
Pathway class: Entner-Doudoroff Pathways
Sub-pathways: Entner-Doudoroff shunt
Linked pathways: pyruvate -> pyruvate decarboxylation to acetyl CoA I
Expected taxonomic range: Eukaryota; Bacteria
Key reactions: phosphogluconate dehydratase; 2-dehydro-3-deoxy-phosphogluconate aldolase
